Pathway figure: Radical‐mediated reactions generating an A‐gem‐diboryl carbon‐centered radical
Paper: (Poly)Borylated Species as Modern Reactive Groups toward Unusual Synthetic Applications. Nadim Eghbarieh, et al. Angew Chem Int Ed Engl. 2026 Jan 14;65(10). PMC12955542, F20

Caption: Radical‐mediated reactions generating an α‐gem‐diboryl carbon‐centered radical. a) Radical annulation and cyclization via an α‐gem‐diboryl carbon‐centered radical. b) An α‐gem‐diboryl carbon‐centered radical via radical addition and a ring opening pathway. Bpin pinacolato‐boron, DTBHN di‐tert‐butylhyponitrite. d.r. = diastereomeric ratio. SET = single electron transfer
